Kinetic measurements of one enzymatic reaction
Mus musculus: glucose-6-phosphate dehydrogenase (EC 1.1.1.49), H6pd (Q8CFX1). Source: Localization and characteristics of hexose 6-phosphate dehydrogenase (glucose dehydrogenase) (PMID 4169027).
  forward direction; tissue liver; pH 7.1, 37 °C; concentration(NAD+) 0.0002 M, Km(2-Deoxy-D-glucose 6-phosphate) 1.2e-05 M
  forward direction; tissue liver; pH 9.6, 37 °C; concentration(NAD+) 0.0002 M, Km(2-Deoxy-D-glucose 6-phosphate) 0.00435 M
Oncorhynchus mykiss: glucose-6-phosphate dehydrogenase (EC 1.1.1.49), G6PD (A5JNM0). Source: Glucose (hexose 6-phosphate) dehydrogenase in liver of rainbow trout (PMID 4397856).
  forward direction; tissue liver; pH 10, 25 °C; concentration(NAD+) 0.001 M, Km(2-Deoxy-D-glucose 6-phosphate) 0.025 M, specific enz. activity 1.25e-07 katal l^-1
  forward direction; tissue liver; pH 7.5, 25 °C; specific enz. activity 1.25e-07 katal l^-1, Km(2-Deoxy-D-glucose 6-phosphate) 0.0003 M, concentration(NAD+) 0.001 M

Reaction: NAD+ + 2-Deoxy-D-glucose 6-phosphate <-> NADH + H+ + 2-Deoxy-6-phospho-D-glucono-1,5-lactone (SABIO-RK)
MetaNetX Reaction: MNXR133483